MNXR191507: malonate:CoA ligase (AMP-forming)

Reaction: malonyl-CoA (MNXM1106093) + diphosphate (MNXM11) + AMP (MNXM728294) = ATP (MNXM3) + CoA (MNXM727276) + malonate (MNXM730881)
Mass and charge balanced.
EC numbers: 6.2.1.-; 6.2.1.76 (malonate--CoA ligase)

The same reaction in each source database:
- KEGG R12300 (malonate:CoA ligase (AMP-forming)): ATP + Malonate + CoA <=> AMP + Diphosphate + Malonyl-CoA
- MetaCyc RXN-12359: malonate + coenzyme A + ATP => malonyl-CoA + AMP + diphosphate
- Rhea 32139: malonate + ATP + CoA = malonyl-CoA + AMP + diphosphate
- ModelSEED rxn22818 (RXN-12359.c): ATP + CoA + Malonate = PPi + AMP + H+ + Malonyl-CoA
